Pathway figure: Mi-2/NuRD complex making inroads into DNA-damage response pathway
Paper: Mi-2/NuRD complex making inroads into DNA-damage response pathway. Da-Qiang Li, et al. Cell Cycle. ;9(11):2071-2079. PMC3631012, F1
Text mining of the figure suggests these Homo sapiens genes: MTA1, INO80, MDM2, ATR, HDAC2, COP1, H2AX, PCNA

Caption: In response to DNA damage, the Mi-2/NuRD complex, like other ATP-dependent chromatin remodeling complexes (such as INO80, SWI/SNF, RSC, and SWR1), might be recruited to the site of damaged DNA, and exerts its function in DNA repair by multiple different mechanisms. It was shown that MTA1, an integral component of the Mi-2/NuRD complex, is a multiple functional DNA damage responsive protein. MTA1 regulates p53-dependent and –independent DNA repair processes following IR treatment by modulating the p53-p53R2 and p21WAF1-PCNA pathway, respectively. In this context, MTA1 controls p53 stability through inhibiting the E3 ubiquitin ligases Mdm2- and COP1-mediated ubiquitination by destabilizing of Mdm2 and COP1 and/or by competing with COP1 to bind to p53, thereby regulating the p53-dependent transcription of p53R2, a direct p53 target gene for supplying nucleotides to repair damaged DNA (left panel). In addition, MTA1 transcriptionally suppresses p21WAF1 expression by recruitment of MTA1/HDAC2 complex onto p21WAF1 promoter, and inhibits p21WAF1 binding to PCNA, thereby facilitates PCNA-dependent DNA repair. In addition, MTA1 is required for ATR-mediated DNA damage checkpoint function in response to UV irradiation. In this case, MTA1 interacts with ATR and is required for the ATR-mediated Chk1 activation and γ-H2AX induction following UV irradiation. Consequently, MTA1 deficiency results in a defective G2/M DNA damage checkpoint and increased cellular sensitivity to UV irradiation.
